levodopa methyl ester
Homo sapiens, Comparative Toxicogenomics Database, MeSH C035420

Interactions in context:
- COMT protein results in increased methylation of levodopa methyl ester (PMID 11160877)
